Glypican pathway

Organism: Homo sapiens
Source: NCI-Nature Pathway Interaction Database glypicanpathway

Steps (the source gives no order):

(1)
Inputs: GPC2

(2)
Inputs: GPC1 {N4-glycosyl-L-asparagine at 530}

(3)
Inputs: GPC3 {N4-glycosyl-L-asparagine}

Genes (3): GPC1, GPC2, GPC3